Protein arginine N-methyltransferase HSL7 (HSL7, YBR133C, UniProt P38274)

Organism: Saccharomyces cerevisiae S288C
EC: 2.1.1.320
Location: Bud neck.
General function: Involved in methyltransferase activity
Specific function: Involved in the control of the cell cycle at the G2/M (mitosis) transition. Cooperates with HSL1 to hyperphosphorylate SWE1, thereby targeting SWE1 for polyubiquitination and subsequent degradation. Acts as a negative regulator of the filamentous growth-signaling pathway through inhibition of STE20

Pathways:
Stress-activated signalling pathways: high osmolarity test 1 (PW002773)

Metabolites:
S-Adenosylhomocysteine; S-Adenosylmethionine

Gene Ontology:
Component: intracellular part; cytoplasm; cell part
Function: methyltransferase activity; catalytic activity; transferase activity; transferase activity, transferring one-carbon groups

References:
PMID 8647431, PMID 8091856, PMID 7813418, PMID 10411908, PMID 10490630, PMID 10490648, PMID 10903903, PMID 14562106, PMID 17287358, PMID 17563356, PMID 18407956